Pathway figure: The Metabolic Pathway of Hydroxyproline Degradation in Humans
Paper: Mutations in DHDPSL Are Responsible For Primary Hyperoxaluria Type III. Ruth Belostotsky, et al. Am J Hum Genet. 2010 Sep 10;87(3):392-399. PMC2933339, F4
